# Pcdhb18
Organism: Mus musculus
Protein name: Protocadherin beta-18

Receptors in cell-cell communication lists:
Pcdhb18 (Protocadherin beta-18): listed by CellChatDB v2, ConnectomeDB2025; PCDH signalling; cell-cell contact; PMID 35253643, 32694982, 25171406